# C1b-C1c:*-C5a:C1a+C1c-C1a+C1b; C1c-C1b:C5a-*:C1b+C6a-C1c+C6a; C5a-C5a:C1c+*-*+C1c:O5a+S2a-O5a+S2a
KEGG reaction class RC02835 (atom-type changes at the reaction centre, the different atoms and the matched atoms)

Substrate-product pairs
  (2S)-Methylsuccinyl-CoA / (2R)-Ethylmalonyl-CoA

Reactions
  (2R)-Ethylmalonyl-CoA <=> (2S)-Methylsuccinyl-CoA (R09292)

Pathways
  Metabolic pathways (rn01100)
  Microbial metabolism in diverse environments (rn01120)
  Carbon metabolism (rn01200)

Orthologs
  ethylmalonyl-CoA mutase [EC:5.4.99.63] (K14447)
